Reaction: (S)-2,3,4,5-Tetrahydropyridine-2-carboxylate + NADP+ + 2 H2O <=> L-2-Aminoadipate + NADPH + H+
KEGG reaction R11232

Equation:
(S)-2,3,4,5-Tetrahydropyridine-2-carboxylate + NADP+ + 2 H2O <=> L-2-Aminoadipate + NADPH + H+

Compounds:
- H2O (C00001, H2O)
- NADPH (C00005, C21H30N7O17P3)
- NADP+ (C00006, C21H29N7O17P3)
- H+ (C00080, H)
- (S)-2,3,4,5-Tetrahydropyridine-2-carboxylate (C00450, C6H9NO2)
- L-2-Aminoadipate (C00956, C6H11NO4)

Substrate-product pairs:
- (S)-2,3,4,5-Tetrahydropyridine-2-carboxylate / L-2-Aminoadipate (RC00216)

Enzymes:
- L-aminoadipate-semialdehyde dehydrogenase (EC 1.2.1.31)

Comment:
- the second step of two-step reaction (see R03103, R02317+R11232)

Cross-references:
- RHEA: 49483
